Candidate Homo sapiens genes, from OCR of the figure and alias matching: BCL2, TXNL1, BAX

Caption: Model of NDV V protein regulating apoptosis in DF-1 cells. When NDV invaded the DF-1 cells, the virus replicated and translated a number of V proteins. V protein inhibits the activation of Bax and activates Bcl-2, thereby inhibiting apoptosis. TXNL1 inhibits the activation of Bcl-2 and activates the Bax-Caspase-3 pathway, thereby promoting cell apoptosis. At the same time, the V protein inhibits the expression of TXNL1. In this process, apoptosis inhibits the replication of NDV.
Paper: Newcastle disease virus V protein inhibits apoptosis in DF-1 cells by downregulating TXNL1. Caiying Wang, et al. Vet Res. 2018;49:102. PMC6389150, F5
Pathway figure: Model of NDV V protein regulating apoptosis in DF-1 cells
